Possible Homo sapiens genes, matched automatically to the figure's text: ESR2, ESR1, GNRH1

Caption: Schematic diagram showing the various pathways underpinning oestrogen negative feedback in the rodent. The principal pathway involves indirect modulation of gonadotrophin-releasing hormone (GnRH) neurones through oestrogen receptor (ER)α. A second pathway that involves direct and indirect ERβ-dependent modulation is shown. Genes reported to be regulated by oestradiol through ERβ in GnRH neurones are shown in the inset. Within GnRH neurones, oestradiol is considered to modulate the phosphorylation status of cAMP response element binding (CREB) protein, providing another mechanism for transcriptional regulation. Two ion channels modulated by ERβ-dependent signalling within or outside the GnRH neurone are the voltage-gated calcium channels (VGCC) and calcium-activated potassium channels (KCa). Together, these pathways may help suppress pulsatile luteinising hormone secretion (bottom right).
Paper: Roles for Oestrogen Receptor β in Adult Brain Function. R. J. Handa, et al. J Neuroendocrinol. ;24(1):160-173. PMC3348521, F3
Pathway figure: Schematic diagram showing the various pathways underpinning oestrogen negative feedback in the rodent
